MNXR197170: reaction in the MetaNetX namespace

Reaction: formaldehyde (MNXM1364673) + 4-hydroxy-5-methyl-3-furanone (MNXM1370623) = 4-hydroxy-5-methyl-2-methylenefuran-3(2H)-one (MNXM726035) + H2O (WATER)
Mass and charge balanced.
Compounds:
- formaldehyde (MNXM1364673; chebi:16842), CH2O, charge 0, SMILES [H]C([H])=O
- 4-hydroxy-5-methyl-3-furanone (MNXM1370623; chebi:74456), C5H6O3, charge 0, SMILES CC1=C(O)C(=O)CO1
- 4-hydroxy-5-methyl-2-methylenefuran-3(2H)-one (MNXM726035; chebi:76245), C6H6O3, charge 0, SMILES C=C1OC(C)=C(O)C1=O
- H2O (WATER; mnx:WATER), H2O, charge 0, SMILES [H]O[H]

The same reaction in each source database:
- MetaCyc RXN-9559: norfuraneol + formaldehyde => 4-hydroxy-5-methyl-2-methylene-3(2H)-furanone + H2O
